Arsg mouse PMID:26975023
Organism: Mus musculus
Type: Gene Ontology causal activity model
Gene products: Arsg

Activities:
1. activity of Arsg [PMID 26975023]
   occurs in: photoreceptor cell [PMID 26975023]
   is causally upstream of or within homeostasis of number of cells [PMID 26975023]
2. activity of Arsg [PMID 26975023]
   occurs in: photoreceptor cell [PMID 26975023]
   is causally upstream of or within neuron apoptotic process [PMID 26975023]
3. activity of Arsg [PMID 26975023]
   occurs in: photoreceptor layer outer segment [PMID 26975023]
   is causally upstream of or within retina development in camera-type eye [PMID 26975023]
4. activity of Arsg [PMID 26975023]
   occurs in: photoreceptor layer outer segment [PMID 26975023]
   is causally upstream of or within glial cell differentiation [PMID 26975023]
5. activity of Arsg [PMID 26975023]
   occurs in: retina [PMID 26975023]
   is causally upstream of or within gene expression [PMID 26975023]
6. activity of Arsg [PMID 26975023]
   occurs in: retina [PMID 26975023]
   is causally upstream of or within lysosome organization [PMID 26975023]
7. activity of Arsg [PMID 26975023]
   occurs in: retinal pigment epithelial cell [PMID 26975023]